Relations of Homo sapiens MAST4-AS1 in Comparative Toxicogenomics Database, through Pathway Commons

MAST4-AS1 is affected by O-methyleugenol [PMID 32234424]; herbicide [PMID 28711546].